Emerging discoveries on the role of TRIM14: from diseases to immune regulation
Emerging discoveries on the role of TRIM14: from diseases to immune regulation. Xinhao Li, et al. Cell Death Discov. 2024;10(NA). PMC11668870, F5

TRIM14 can be stimulated not only by IFNs but also participates in activating the NF-κB signaling pathway through RIG-I/MAVS and cGAS/STING axes, thereby promoting IFNs expression and establishing a reciprocal interaction with IFNs, thus exerting significant antiviral activity

Text mining of the figure suggests these Homo sapiens genes: CGAS, NAMA, USP14, TRIM14, IRF3, IRF7, STAT1, CTD, PRD, PPP6C, MAVS
